A drug

[Properties]
- Formula: C6416H9932N1708O2014S44
- Exact mass: 144539.4978
- Mol weight: 144628.69
- Type: Peptide Monoclonal antibody
- Sequence: (Heavy chain) EVQLVESGGG LVKPGGSLRL SCAASGFTYS NAWMSWVRQA PGKGLEWVGR IKSKTDGGTT DYAAPVQGRF TISRDDSKNT LYLQMNSLKT EDTAVYYCTI FGVVSFDYWG QGTLVTVSSA STKGPSVFPL APSSKSTSGG TAALGCLVKD YFPEPVTVSW NSGALTSGVH TFPAVLQSSG LYSLSSVVTV PSSSLGTQTY ICNVNHKPSN TKVDKKVEPK SCDKTHTCPP CPAPELLGGP SVFLFPPKPK DTLMISRTPE VTCVVVDVSH EDPEVKFNWY VDGVEVHNAK TKPREEQYNS TYRVVSVLTV LHQDWLNGKE YKCKVSNKAL PAPIEKTISK AKGQPREPQV YTLPPSREEM TKNQVSLTCL VKGFYPSDIA VEWESNGQPE NNYKTTPPVL DSDGSFFLYS KLTVDKSRWQ QGNVFSCSVM HEALHNHYTQ KSLSLSPG (Light chain) DVQMTQSPSS LSASVGDRVT ITCRASQSIS DYLSWYQQRP GKAPNLLIYA ASNLKTGVPS RFSGSGSGTD FTLTISTLQP EDFATYYCQQ SYRSPWTFGQ GTKVEIKRTV AAPSVFIFPP SDEQLKSGTA SVVCLLNNFY PREAKVQWKV DNALQSGNSQ ESVTEQDSKD STYSLSSTLT LSKADYEKHK VYACEVTHQG LSSPVTKSFN RGEC (Disulfide bridge: H22-H98, H146-H202, H222-L214, H228-H'228, H231-H'231, H263-H323, H369-H427, H'22-H'98, H'146-H'202, H'222-L'214, H'263-H'323, H'369-H'427, L23-L88, L134-L194, L'23-L'88, L'134-L'194)

[Efficacy]
- Antineoplastic

[Targets]
- LY75 (CD205)

Name of this drug: Oberotatug (USAN/INN)
KEGG drug D12915

[Classification]
- Target-based classification of drugs > Cell surface molecules and ligands > Other cell surface molecules > CD molecules > LY75 (CD205)

[Cross-references]
- CAS: 2641919-34-6
- PubChem: 497621328
